Possible Homo sapiens genes, matched automatically to the figure's text: PC, SGMS2, SGMS1, SMPD2, SMPD1, SMPD3, SMPD4, SMPD5, SPTLC2, SPTLC1, ASAH1, ASAH2, ACER2, ACER3, ACER1, SPHK2, SPHK1, CERS1, CERS6, CERS5, CERS3, CERS2, CERS4, DEGS2, KDSR, SGPP2, SGPP1, SGPL1

Caption: Sphingolipid Metabolism. In this simplified schematic overview of the sphingolipid pathway, gene names are italicized. The ceramide structure is from www.lipidmaps.org (accessed on 28 July 2021). Enzymes shown are either directly involved in hematopoiesis and/or lineage differentiation or they regulate a sphingolipid that is being discussed in the context of hemopoiesis. The figure was created using BioRender.com (accessed on 28 July 2021). PC: phosphatidylcholine; P-Chol: phosphoryl choline; R1: fatty acid; SPT: Serine Palmitoyl Transferase; SPTLC: SPT long base chain subunit; ssSPT: small subunit of SPT. SPT consists of three enzymatic subunits: SPTLC1, SPTLC2 or 3, and ssSPTa or b and one of three regulatory subunits ORMDL1-3.
Paper: Sphingolipids in Hematopoiesis: Exploring Their Role in Lineage Commitment. Yasharah Raza, et al. Cells. 2021 Oct;10(10):2507. PMC8534120, F2
Pathway figure: Sphingolipids in Hematopoiesis: Exploring Their Role in Lineage Commitment
